One subsystem of Bordbar2011_TissueSpecific-Myocyte_MetablicNetwork (BioModels MODEL1111070002), a genome-scale metabolic model of Homo sapiens: 5 reactions and 9 genes.

- 2-Oxoglutarate + L-Aspartate <=> L-Glutamate + Oxaloacetate in the cytoplasm. aspartate transaminase, encoded by NM_002079.1.
- L-Malate + NAD+ <=> H+ + NADH + Oxaloacetate in the cytoplasm. malate dehydrogenase (EC 1.1.1.299, 1.1.1.37), encoded by NM_001039845.1 or NM_005917.2.
- 2-Oxoglutarate + L-Aspartate <=> L-Glutamate + Oxaloacetate in the mitochondrion. aspartate transaminase, mitochondrial, encoded by NM_002080.2.
- GTP + Oxaloacetate => CO2 + GDP + Phosphoenolpyruvate in the mitochondrion. Phosphoenolpyruvate carboxykinase (GTP), mitochondrial, encoded by NM_001018073.1 or NM_004563.2.
- L-Malate + NADP+ <=> CO2 + NADPH + Pyruvate in the mitochondrion. malic enzyme (NADP), encoded by NM_002396.3 or NM_001014811.1 or NM_006680.2.

Subsystem: Aspartate Degradation